gstz1 (ZFIN:ZDB-GENE-040718-184)
Organism: Danio rerio
Type: Gene Ontology causal activity model

Annotated activities:
- gstz1 has glutathione transferase activity [PMID 25461745]